Relations of Homo sapiens PITPNA-AS1 in Comparative Toxicogenomics Database, through Pathway Commons

PITPNA-AS1 is affected by Lactic Acid [PMID 30851411]; cyclosporin A [PMID 27989131]; leflunomide [PMID 28988120]; valproic acid [PMID 25979313, 29154799].